Organism: Bacillus thuringiensis subsp. konkukian (strain 97-27)

Sub-pathway: sulfite from sulfate
Member: Adenosine 5'-phosphosulfate reductase, gene cysH (BT9727_1303), UniProt Q6HLD4, EC 1.8.4.10
  [thioredoxin]-disulfide + sulfite + AMP + 2 H(+) = adenosine 5'-phosphosulfate + [thioredoxin]-dithiol [RHEA:21976]
  Cofactors: [4Fe-4S] cluster
  Location: Cytoplasm
  Evidence for the pathway: by sequence model
Step 1 of 3: Sulfate adenylyltransferase, gene sat (BT9727_1304), UniProt Q6HLD3, EC 2.7.7.4
  sulfate + ATP + H(+) = adenosine 5'-phosphosulfate + diphosphate [RHEA:18133]
  Evidence for the pathway: by sequence model

Pathway: hydrogen sulfide biosynthesis (sulfur metabolism) in Bacillus thuringiensis subsp. konkukian (strain 97-27).
